(5R,7aS)-5-hydroxy-7a-methyl-1-oxo-3,5,6,7-tetrahydro-2H-indene-4-carboxyl-CoA (cpd33974) in ModelSEED biochemistry

formula C32H44N7O19P3S, charge -4, mass 955.716; SMILES CC(C)(COP(=O)([O-])OP(=O)([O-])OC[C@H]1O[C@@H](n2cnc3c(N)ncnc32)[C@H](O)[C@@H]1OP(=O)([O-])[O-])[C@@H](O)C(=O)NCCC(=O)NCCSC(=O)C1=C2CCC(=O)[C@@]2(C)CC[C@H]1O; InChIKey AHXWXHCFFOBYFE-ADSWQPCDSA-J

Synonyms: (5R,7aS)-5-hydroxy-7a-methyl-1-oxo-2,3,5,6,7,7a-hexahydro-1H-indene-carboxyl-CoA

MetaCyc CPD-21412; ChEBI 167096

Formed in:
- NAD + 3-[(3aS,4S,5R,7aS)-5-hydroxy-7a-methyl-1-oxo-octahydro-1H-indene-4-carboxyl-CoA <=> NADH + H+ + (5R,7aS)-5-hydroxy-7a-methyl-1-oxo-3,5,6,7-tetrahydro-2H-indene-4-carboxyl-CoA (rxn45668)
Consumed in:
- NAD + (5R,7aS)-5-hydroxy-7a-methyl-1-oxo-3,5,6,7-tetrahydro-2H-indene-4-carboxyl-CoA <=> NADH + H+ + (5R,7aS)-7a-methyl-1,5-dioxo-3,5,6,7-tetrahydro-2H-indene-4-carboxyl-CoA (rxn44419)